Currently known FAD, PLP, ThPP, FMN, and heme-dependent enzymatic reactions in the peroxisomes and transport of FAD, PLP, ThPP, heme, FMN and AMP
Peroxisomal Metabolite and Cofactor Transport in Humans. Serhii Chornyi, et al. Front Cell Dev Biol. 2020;8:613892. PMC7829553, FIGURE 3

Currently known FAD, PLP, ThPP, FMN, and heme-dependent enzymatic reactions in the peroxisomes and transport of FAD, PLP, ThPP, heme, FMN and AMP. Most of the peroxisomal matrix proteins are imported into peroxisomes via a PTS1-specific pore. Proteins may be imported as monomers or in a fully folded form complexed with their cofactor. Cofactors that may be co-imported with proteins are FAD (with ACOX and ADHAPS proteins), FMN (HAO1, HAO2, HAO3), ThPP (with HACL1), PLP (with AGT), and heme (with catalase). It has also been suggested that the PMP34 transporter can import free FAD into peroxisomes. In the peroxisome, FAD forms an active enzyme with apoenzyme ACOX. The pyrophosphatase NUDT12 may mediate the degradation of FAD to FMN and AMP. FMN and AMP are subsequently exported from peroxisomes, probably by PMP34. Acyl-CoA oxidases (ACOX) mediate the first (dehydrogenation) reaction of the beta-oxidation. During dehydrogenation, FAD is reduced to FADH2. FADH2 is re-oxidized by direct transfer of electrons to O2, resulting in the production of H2O2. H2O2 is degraded by the heme-dependent enzyme catalase to H2O and O2. It is unclear whether free ThPP or PLP are imported into peroxisomes. Alkyl-dihydroxyacetonephosphate synthase (ADHAPS) catalyzes the exchange in acyl-dihydroxyacetonephosphate (acyl-DHAP) of the acyl chain with long-chain alcohol through a non-redox mechanism. The ThPP-dependent enzyme 2-hydroxyacyl-CoA lyase (HACL1) catalyzes the cleavage of 2-hydroxyphytanoyl-CoA into pristanal and formyl-CoA during peroxisomal alpha-oxidation of phytanoyl-CoA. The PLP-dependent enzyme alanine-glyoxylate aminotransferase (AGT) catalyzes the transamination of glyoxylate to glycine during glyoxylate detoxification. The FMN-dependent enzymes 2-hydroxyacid oxidases (HAO1, HAO2, HAO3) catalyze oxidation of glycolate to glyoxylate. Enzymatic reactions or molecules belonging to the same metabolic pathway are marked with background color and listed at the bottom.

Automatic matches of the figure's words to Homo sapiens gene names (unchecked): PEX5, PEX13, PEX14, PEX7, HAO1, NUDT12
